Organism: Arabidopsis thaliana
Source: PlantGSEA

Genes (232):
AT3G54680, NAC6, PDIL1-5, AT4G00090, AT1G52060, AT2G16750, MAKR6, AT4G00670, AT1G12330, AT4G09500, AT3G61950, GIL1, ATPUP13, WIT1, AGL31, PMD1, AT4G02820, MYB66, AT2G20670, UGT78D1, AT5G58480, AT4G03380, AT4G15030, AT3G14750, AT1G15490,
AT5G66820, AT5G24840, AT5G46960, ROPGEF3, AT5G49170, AT1G66660, MYB111, AOP1, MEE40, AT5G24880, AT3G55890, AT5G52550, AT5G23460, AT4G19550, AT3G18170, LUP2, ELF4-L2, BBX16, AT3G53630, AT5G23760, CYP81D1, EDA25, AT1G47970, AT5G24340, AT5G64600,
ENODL1, AT3G45620, AT3G08990, AT4G22560, AT2G30530, RPN5B, AT5G18850, AT3G49100, AHL19, OMTF3, AT5G51170, AT5G49870, AT2G38090, AT2G43780, AT2G39795, AT4G00238, AT4G01650, AT1G18320, AT4G03180, AT3G53440, AT3G01400, AT1G54380, AT3G19370, MEE21, DRIP1,
AT5G22400, AT4G16563, AT5G07580, AT1G16430, SR45a, AT2G14800, AT4G00270, ETR2, AT5G44710, WOX13, AT2G43880, AT5G57340, PMR6, AT3G49140, UGT76C1, AT4G33700, AT4G31270, CNX3, ELF4, PS2, AT1G71970, SKIP1, AT4G12340, TET6, AT1G60770,
XTH5, TAF15, AT2G28720, AT5G56520, ARPC1A, AT2G25650, AT2G39850, bHLH093, AT2G46100, AT2G40316, BAG4, UPB1, TBL27, AT2G27330, ARR4, AT3G52170, AT5G28160, AT4G17960, HBI1, AT5G42880, AT5G24010, AT1G11710, AT1G68490, LSH10, RPL3P,
RPN13, AT5G05670, RGTB1, AT3G54980, COX17, ASG1, PPR336, TOM22-I, WTF9, AT5G60400, AT5G53800, AAE13, AT1G51380, AT1G75710, AT1G49850, HTA7, DRB3, AT4G22350, AT4G21170, AT1G71080, MOS7, AT4G15620, AT2G30925, AT5G04670, AT1G12650,
AT1G52710, GMI1, SAUR28, AT1G34520, BDG1, AT1G32760, AT3G22210, GID1A, AT3G07030, AT3G49640, EXO70C1, AT1G53035, SRG1, TRZ3, AT1G50390, AT1G05310, ETFALPHA, AT3G62810, TBL39, AT3G09970, AT1G79260, AT3G49890, AT4G18630, AT1G31040, AT3G45900,
AT3G45090, PRR9, AT1G14680, NF-YA3, AT3G20015, AT2G41250, DTA2, AT1G33680, AT5G45190, AT5G54370, AT5G48990, AT5G35480, AT4G00040, AT2G15830, AT3G10530, RUS6, AT1G55930, AT1G17430, RUL1, AT5G53320, SOT18, PIL5, AT4G02400, TGH, KUP10,
HAM2, MYB13, AT1G53030, RUG2, CSN6B, AT3G18870, emb1579, AT5G44730, PRR5, AT5G12260, PAD3, AT1G29460, AT1G28540, RIP2, MES10, UGT71C4, AT5G43150, ACR4, MYB3, GRXS13, AT3G08780, AT4G12760, PDF2.5, AT1G23100, AT5G43820,
SCO2, AT1G53340, VIM3, TRM28, LOG7, AT3G17740, AT2G29970

Repressed at Least 1.5-Fold in the Chito-octamer-Treated Seedlings (Table S 4 PubmedID:15923325)

Gene set: RAMONELL_CHITO-OCTAMER-TREATED_SEEDLING_DN
Chitin is a major component of fungal walls and insect exoskeletons. Plants produce chitinases upon pathogen attack and chito-oligomers induce defense responses in plants, though the exact mechanism behind this response is unknown. Using the atH1 Affymetrix microarrays consisting of about 23,000 genes, we examined the response of Arabidopsis (Arabidopsis thaliana) seedlings to chito-octamers and hydrolyzed chitin after 30 min of treatment. The expression patterns elicited by the chito-octamer and hydrolyzed chitin were similar. Microarray expression profiles for several genes were verified via northern analysis or quantitative reverse transcription-PCR. We characterized T-DNA insertion mutants for nine chito-oligomer responsive genes. Three of the mutants were more susceptible to the fungal pathogen, powdery mildew, than wild type as measured by conidiophore production. These three mutants included mutants of genes for two disease resistance-like proteins and a putative E3 ligase. The isolation of loss-of-function mutants with enhanced disease susceptibility provides direct evidence that the chito-octamer is an important oligosaccharide elicitor of plant defenses. Also, this study demonstrates the value of microarray Data for identifying new components of uncharacterized signaling pathways
Authors: Liming Lai and Xijin Ge
Collection: Literature
